Major mechanisms regulated by SUMOs and SUMOylation in kidney disease
Progress of small ubiquitin-related modifiers in kidney diseases. Ou Li, et al. Chin Med J (Engl). 2019 Feb;132(4):466-473. PMC6595721, F2

The major mechanisms regulated by SUMOs and SUMOylation in kidney disease. (A) SUMO participates in the activation of NF-κB inflammatory signaling pathway. (B) SUMO contributes to the TGF-β/Smad pathway (C) SUNO conjugated with p53 modulate cell proliferation and apoptosis. (D) SUMO and SENP regulate HIF-1 in hypoxia-induced renal injury.

Possible Homo sapiens genes, matched automatically to the figure's text: PTMS, RELA, BAX, VHL, SMAD2, SMAD3, SMAD4, SKI
Possible Mus musculus genes, matched automatically to the figure's text: ac, Ptms, Rela, Bax, Hif1a, Vhl, Smad2, Smad3, Smad4, Ski
